A mathematical model

Component RA
  values: RA = 0.1 nanomolar, C = 0.1 nanomolar, k_d5 = 0 first order rate constant
  d(RA)/dtime = v_s1 - k_d1 * C * RA - k_d5 * RA
Component M_C
  values: M_C = 0.1 nanomolar, V_0 = 0.365 flux, V_sC = 7.1 flux, n = 2, K_A = 0.2 nanomolar
  d(M_C)/dtime = V_0 + V_sC * F^n / (K_A^n + F^n) - k_d3 * M_C
Component C
  values: C = 0.1 nanomolar
  d(C)/dtime = k_s2 * M_C - k_d2 * C
Component F
  values: F = 0.0001 nanomolar, m = 2, K_I = 0.2 nanomolar
  d(F)/dtime = k_s3 * M_F * K_I^m / (K_I^m + RA^m) - k_d4 * F
Component v_s1
  v_s1 = k_s1 * RALDH2_0 * (1 - x / L)
Component M_F
  M_F = M_0 * x / L
Component alpha_1
  alpha_1 = RA / (RA + K_r1)
Component alpha_2
  alpha_2 = F / (F + K_r2)
Component rho
  rho = alpha_2 / alpha_1
Component model_parameters
  values: M_0 = 5 nanomolar, x = 15, L = 50, k_s1 = 1 first order rate constant, k_s2 = 1 first order rate constant, k_s3 = 1 first order rate constant, k_d3 = 1 first order rate constant, k_d4 = 1 first order rate constant, k_d1 = 1 second order rate constant, k_d2 = 0.28 first order rate constant, RALDH2_0 = 7.1 nanomolar, K_r1 = 1 nanomolar, K_r2 = 1 nanomolar

This is Sharp Developmental Thresholds Defined Through Bistability By Antagonistic Gradients of Retinoic Acid and FGF Signaling (CellML model, repository biosimulations/biosimulations-physiome).

Publication: PMID 17497689

This CellML model runs in OpenCell and COR. It was created from equations [1] to [5], and [12] and [13]. The model parameters were taken from the caption of Figure 3. The CellML model cannot recreate the figures from the paper due to constant values for the parameters K_I and K_A. The units have been checked and they are consistent.
ABSTRACT: The establishment of thresholds along morphogen gradients in the embryo is poorly understood. Using mathematical modeling, we show that mutually inhibitory gradients can generate and position sharp morphogen thresholds in the embryonic space. Taking vertebrate segmentation as a paradigm, we demonstrate that the antagonistic gradients of retinoic acid (RA) and Fibroblast Growth Factor (FGF) along the presomitic mesoderm (PSM) may lead to the coexistence of two stable steady states. Here, we propose that this bistability is associated with abrupt switches in the levels of FGF and RA signaling, which permit the synchronized activation of segmentation genes, such as mesp2, in successive cohorts of PSM cells in response to the segmentation clock, thereby defining the future segments. Bistability resulting from mutual inhibition of RA and FGF provides a molecular mechanism for the all-or-none transitions assumed in the "clock and wavefront" somitogenesis model. Given that mutually antagonistic signaling gradients are common in development, such bistable switches could represent an important principle underlying embryonic patterning.
The original paper reference is cited below:
Sharp developmental thresholds defined through bistability by antagonistic gradients of retinoic acid and FGF signaling. Goldbeter A, Gonze D, Pourquie O. 2007, Developmental Dynamics, 236, 1495-1508. PubMed ID: 17497689